DKC1: innate immunity interactions
Curated in InnateDB. Organism: Homo sapiens.

BMI1 physically associates with DKC1 (physical association). coimmunoprecipitation, epithelial cell, prostate gland, PMID 24457600
RNF2 (RING1B) physically associates with DKC1 (physical association). anti bait coimmunoprecipitation, epithelial cell, prostate gland, PMID 24457600
SUZ12 physically associates with DKC1 (physical association). anti bait coimmunoprecipitation, epithelial cell, prostate gland, PMID 24457600